Relations of Homo sapiens MIR1908 in Comparative Toxicogenomics Database, through Pathway Commons

MIR1908 is affected by Radon [PMID 23294299]; crocidolite asbestos [PMID 32311379].